MrqO5, cofactor-independent monooxygenase (MITE MITE0000465; uniprot A0A1S6QMP3, genpept AQW35073.1)

Organism: Streptomyces griseoruber
Cluster: murayaquinone (MIBiG BGC0001675)

Reaction 1: decarboxylation. Decarboxylation of aromatic type II polyketide biosynthesis intermediate
  CC(=O)CC(=O)c1cc2cc3ccccc3cc2cc1CC(=O)O => CC(=O)CC(=O)c1cc2cc3ccccc3cc2cc1C [intermediate]
  reaction SMARTS: [cH:1]1[cH:3][c:2]2[c:4]([cH:9][c:10]3[c:8]([cH:7]2)[cH:11][c:12]([CH2:15][C:16](=O)O)[c:14]([C:19]([CH2:20][C:21]([CH3:22])=[O:24])=[O:23])[cH:13]3)[cH:6][cH:5]1>>[cH:1]1[cH:3][c:2]2[c:4]([cH:9][c:10]3[c:8]([cH:7]2)[cH:11][c:12]([CH3:15])[c:14]([C:19]([CH2:20][C:21]([CH3:22])=[O:24])=[O:23])[cH:13]3)[cH:6][cH:5]1
  evidence: In vitro assay; doi:10.1021/acschembio.5c00695

References: doi:10.1021/acschembio.5c00695